IFT140
Organism: Homo sapiens
Identifier: Q96RY7
Protein name: Intraflagellar transport protein 140 homolog

Regulation collected from pathway and interaction resources:
1. Binding partners, no direction known: RANBP2 [SPIKE; PMID 20936779]; WDR19 [HINT, IntAct; PMID 27932497, 29220510, 36462505, 36775821]

Intercellular roles and location: intracellular